Activated, presynaptic neuron 1 leads to Increased, glutamate
Key event relationship 1452, AOP-Wiki
Upstream event: Activated, presynaptic neuron 1
Downstream event: Increased, glutamate

Part of:
- Molecular events lead to epilepsy (AOP 215)
- presynaptic neuron 1 activation to epilepsy (AOP 230)